Anacaulase
KEGG drug D12495
Also called: Purified pineapple stem juice; Anacaulase-bcdb; Nexobrid (TN)

[Properties]
  Source: Ananas comosus

[Efficacy]
  Debridement

[Classification]
  Anatomical Therapeutic Chemical (ATC) classification > D DERMATOLOGICALS > D03 PREPARATIONS FOR TREATMENT OF WOUNDS AND ULCERS > D03B ENZYMES > D03BA Proteolytic enzymes > D03BA03 Bromelains
  Anatomical Therapeutic Chemical (ATC) classification > M MUSCULO-SKELETAL SYSTEM > M09 OTHER DRUGS FOR DISORDERS OF THE MUSCULO-SKELETAL SYSTEM > M09A OTHER DRUGS FOR DISORDERS OF THE MUSCULO-SKELETAL SYSTEM > M09AB Enzymes > M09AB03 Bromelains
  USP drug classification > Dermatological Agents > Dermatological Agents, Other > Wound Care Agents > Anacaulase
  Therapeutic category of drugs in Japan > 2  Agents affecting individual organs > 26  Epidermides > 269  Miscellaneous > 2699  Others
  New drug approvals in the USA [br08319.html] > New molecular entities and new therapeutic biological products
  New drug approvals in Europe [br08329.html] > European public assessment reports (EPAR) authorised medicine
  New drug approvals in Japan [br08318.html] > Drugs with new active ingredients
  New drug approvals in the USA, Europe and Japan [br08328.html] > Approval dates by FDA, EMA and PMDA

[Comment]
  Contains proteolytic enzymes enriched in bromelain obtained from pineapple stem juice
  Therapeutic category: 2699
  ATC code: D03BA03 M09AB03
  Product: D12495<JP/US>

[Cross-references]
  PubChem: 497620908
